Ortholog: large subunit ribosomal protein L59
KEGG ortholog K29077
Symbol: GADD45GIP1, MRPL59

Pathways
* Ribosome (map03010)

Genes in model organisms
* Drosophila melanogaster (fruit fly): CRIF
